Pathway figure: Histidine kinases in plants
Paper: Histidine kinases in plants. Ramsong Nongpiur, et al. Plant Signal Behav. 2012 Oct 1;7(10):1230-1237. PMC3493402, F3

Caption: Figure 3. Model for ethylene signaling. Ethylene crosses the cell membranes presumably by passive diffusion and is perceived by receptors localized ER or Golgi (not shown in diagram). Two types of receptors, type-I and type-II, are present which are active and thus suppress the ethylene responses in the absence of the hormone. Binding of ethylene results in the inactivation of the type I receptors as well as the associated negative regulatory proteins, CTR1 and RTE1 (in Golgi, not shown in diagram). This activates a MAP kinase pathway which facilitates the ethylene response factors (ERFs) through the eventual activation of EIN3, EIL1. For details, see text.
